NID2: innate immunity interactions
Curated in InnateDB. Organism: Homo sapiens.

- NID2 interacts with ELN (physical association). solid phase assay, PMID 10544250